9 reactions in ModelSEED biochemistry, ordered through shared intermediates.

1. rxn00025 | beta-Carotene:oxygen 15,15'-oxidoreductase (bond-cleaving) | O2 + beta-Carotene => 2 Retinal | EC 1.13.11.63, 1.14.99.36
2. rxn11890 | retinol: NADP+ oxidoreductase | NADP + Retinol <=> NADPH + H+ + Retinal | EC 1.1.1.-, 1.1.1.300; dG'0 3.9 +/- 0.5 kcal/mol (eQuilibrator)
3. rxn23016 | RXN-12579.c | H2O + Dietary-retinyl-esters <=> H+ + Retinol + Long-Chain-Fatty-Acids | EC 3.1.1.3
4. rxn22990 | RXN-12548.c | Retinol + Cellular-Retinol-Binding-Proteins <=> CRPB-all-trans-Retinol
5. rxn17456 | retinyl ester synthase | Lecithin + CRPB-all-trans-Retinol <=> 2-Acylglycero-Phosphocholines + All-trans-Retinyl-Esters + Cellular-Retinol-Binding-Proteins | EC 2.3.1.135
6. rxn23012 | all-trans retinyl-ester hydrolase | H2O + All-trans-Retinyl-Esters <=> H+ + Retinol + Long-Chain-Fatty-Acids | EC 3.1.1.1
7. rxn22991 | RXN-12549.c | Retinol + Retinol-Binding-Proteins <=> RPB-Retinol
8. rxn43857 | unnamed reaction | H2O + Dietary-retinyl-esters <=> Retinol + Fatty-Acids
9. rxn41148 | all-trans retinyl-ester hydrolase | H2O + All-trans-Retinyl-Esters <=> Retinol + Fatty-Acids

These steps belong to the MetaCyc pathway retinol biosynthesis.
Classes: Vitamin A Biosynthesis; Vitamin Biosynthesis; Cofactor, Prosthetic Group, Electron Carrier, and Vitamin Biosynthesis